Pathway: Siderophore biosynthesis
Organism: Acinetobacter baumannii (strain ATCC 17978 / DSM 105126 / CIP 53.77 / LMG 1025 / NCDC KC755 / 5377)

Class: Siderophore biosynthesis

Member: Putrescine N-hydroxylase, gene fbsI (A1S_2572), UniProt P0DXB2, EC 1.14.13.252
  putrescine + NADPH + O2 => N-hydroxyputrescine + NADP(+) + H2O [RHEA:78815] PMID:36122366, PMID:36314559
  Cofactors: FAD
  Function: N-hydroxylating monooxygenase involved in the biosynthesis of fimsbactin A, the major siderophore produced by A.baumannii (PubMed:36122366, PubMed:36314559). Catalyzes the N-hydroxylation of the aliphatic diamine putrescine into N-hydroxyputrescine (NHP) (PubMed:36122366, PubMed:36314559). Putrescine is the preferred substrate, but the enzyme can also catalyze the N-hydroxylation of cadaverine, with 4-fold lower catalytic efficiency (PubMed:36314559). Cannot use lysine or ornithine as substrates (PubMed:36314559). Uses both NADPH and NADH as the reducing cofactor with a preference for NADPH (PubMed:36122366, PubMed:36314559).
  Evidence for the pathway: experimental (PMID:36122366, PMID:36314559)
Member: N-hydroxyputrescine acetyltransferase, gene fbsK (A1S_2570), UniProt P0DXD7, EC 2.3.1.316
  N-hydroxyputrescine + acetyl-CoA => N(1)-acetyl-N(1)-hydroxyputrescine + CoA [RHEA:79183] PMID:36122366
  Evidence for the pathway: experimental (PMID:36122366)
